# Enterolactone
KEGG compound C18165

[Properties]
- Formula: C18H18O4
- Exact mass: 298.1205
- Mol weight: 298.33

[Classification]
- Dietary phytochemicals [br08012.html] > Other phytochemicals

[Cross-references]
- CAS: 78473-71-9
- PubChem: 96024381
- KNApSAcK: C00000703
- NIKKAJI: J457.980A
